A drug group

The drug group described above: Xenon
KEGG drug group DG00799

Members:
  D01901  Xenon (JAN)  <JP>
  D06338  Xenon Xe 127 (USP)
  D06339  Xenon Xe 133 (JAN/USP/INN)  <US>

Comment:
  ATC code: N01AX15
